Left side:
- tetracosanoyl-CoA [tetracosanoyl-CoA(4−)]: CHEBI:65052; formula C45H78N7O17P3S, charge -4; SMILES CCCCCCCCCCCCCCCCCCCCCCCC(=O)SCCNC(=O)CCNC(=O)[C@H](O)C(C)(C)COP(=O)([O-])OP(=O)([O-])OC[C@H]1O[C@@H](n2cnc3c(N)ncnc32)[C@H](O)[C@@H]1OP(=O)([O-])[O-]
- oxidized [electron-transfer flavoprotein]: GENERIC:10685; reactive part FAD (CHEBI:57692)
- H(+) [hydron]: CHEBI:15378; formula H, charge 1; SMILES [H+]
Right side:
- (2E)-tetracosenoyl-CoA [trans-2-tetracosenoyl-CoA(4−)]: CHEBI:74693; formula C45H76N7O17P3S, charge -4; SMILES CCCCCCCCCCCCCCCCCCCCC/C=C/C(=O)SCCNC(=O)CCNC(=O)[C@H](O)C(C)(C)COP(=O)([O-])OP(=O)([O-])OC[C@H]1O[C@@H](n2cnc3c(N)ncnc32)[C@H](O)[C@@H]1OP(=O)([O-])[O-]
- reduced [electron-transfer flavoprotein]: GENERIC:10686; reactive part FADH2 (CHEBI:58307)
Reaction SMILES (left to right): CCCCCCCCCCCCCCCCCCCCCCCC(=O)SCCNC(=O)CCNC(=O)[C@H](O)C(C)(C)COP(=O)([O-])OP(=O)([O-])OC[C@H]1O[C@@H](N2C=NC3=C2N=CN=C3N)[C@H](O)[C@@H]1OP(=O)([O-])[O-].CC1=CC2=C(C=C1C)N(C[C@H](O)[C@H](O)[C@H](O)COP(=O)([O-])OP(=O)([O-])OC[C@H]1O[C@@H](N3C=NC4=C3N=CN=C4N)[C@H](O)[C@@H]1O)C1=NC(=O)[N-]C(=O)C1=N2.[H+]>>CCCCCCCCCCCCCCCCCCCCC/C=C/C(=O)SCCNC(=O)CCNC(=O)[C@H](O)C(C)(C)COP(=O)([O-])OP(=O)([O-])OC[C@H]1O[C@@H](N2C=NC3=C2N=CN=C3N)[C@H](O)[C@@H]1OP(=O)([O-])[O-].CC1=CC2=C(C=C1C)N(C[C@H](O)[C@H](O)[C@H](O)COP(=O)([O-])OP(=O)([O-])OC[C@H]1O[C@@H](N3C=NC4=C3N=CN=C4N)[C@H](O)[C@@H]1O)C1=C(N2)C(=O)NC(=O)N1
Status: approved, chemically balanced.

Enzymes curated in Swiss-Prot (5 proteins, 5 organisms):
- Homo sapiens (Human): ACADVL, Very long-chain acyl-CoA dehydrogenase, mitochondrial (P49748; physiological direction left-to-right; experimental; PMID:21237683)
- Rattus norvegicus (Rat): Acadvl, Very long-chain specific acyl-CoA dehydrogenase, mitochondrial (P45953; physiological direction left-to-right; experimental; PMID:1730632)
- Bos taurus (Bovine): ACADVL, Very long-chain specific acyl-CoA dehydrogenase, mitochondrial (P48818; physiological direction left-to-right; by similarity)
- Macaca fascicularis (Crab-eating macaque) (Cynomolgus monkey): ACADVL, Very long-chain specific acyl-CoA dehydrogenase, mitochondrial (Q8HXY7; physiological direction left-to-right; by similarity)
- Mus musculus (Mouse): Acadvl, Very long-chain specific acyl-CoA dehydrogenase, mitochondrial (P50544; physiological direction left-to-right; by similarity)

Literature: PMID:21237683

These participants make up RHEA:47232: tetracosanoyl-CoA + oxidized [electron-transfer flavoprotein] + H(+) = (2E)-tetracosenoyl-CoA + reduced [electron-transfer flavoprotein]
Gene Ontology function: GO:0017099 very-long-chain fatty acyl-CoA dehydrogenase activity
Specific form of: a very-long-chain 2,3-saturated fatty acyl-CoA + oxidized [electron-transfer flavoprotein] + H(+) = a very-long-chain (2E)-enoyl-CoA + reduced [electron-transfer flavoprotein] (RHEA:19181)
